Ppfia1: innate immunity interactions
Curated in InnateDB. Organism: Mus musculus.

- Tal1 interacts with Ppfia1 (physical association; Ppfia1 dna). chromatin immunoprecipitation assay, hematopoietic progenitor cell, hematopoietic cell line, PMID 19346495